Nuclear protein NP60 (gene NP60, UniProt A4FUF0, BMDBP01020)

Organism: Bos taurus
Type: enzyme
General function: Lipid transport and metabolism
Specific function: Regulates p38 MAP kinase activity by mediating stress activation of p38alpha/MAPK14 and specifically regulating MAPK14 signaling. Indirectly promotes phosphorylation of MAPK14 and activation of ATF2. The phosphorylation of MAPK14 requires upstream activity of MAP2K4 and MAP2K6

Associated metabolites:
NAD